# The Bcl-2 (Bcl-2) Family (TC 1.A.21)

Transporter Classification Database family. Class 1: Channels/Pores; subclass 1.A: α-Type Channels. Superfamily: Bcl-2 Superfamily. 18 transport systems.

1.A.21.1.1  Apoptosis regulator Bcl-X(L) of 233 aas. Also called Bcl2-like protein 1, isoform 1. Membrane insertion of the soluble form has been characterized (Vargas-Uribe et al. 2013). The cytosolic domain of Bcl-2 forms small pores in the mitochondrial outer membrane (Peng et al. 2009). The interaction of the C-terminal domain of Vaccinia-Related Kinase 2A (VRK2A) with the B-cell lymphoma-extra Large (Bcl-xL) plays an anti-apoptotic role in cancer (Puja et al. 2023).
Example: Bcl-X(L) of Homo sapiens [Animals]
Substrates: molecule
Protein: BCL2L1 (Q07817) - Bcl-2-like protein 1 - Homo sapiens (Human) - 1 TMS - Mitochondrion membrane / Single-pass membrane protein / Cytoplasmic side
Structures: 1BXL, 1G5J, 1LXL, 1MAZ, 1R2D, 1R2E, 1R2G, 1R2H, 1R2I, 1YSG, 1YSI, 1YSN, 2B48, 2O1Y, 2O2M, 2O2N, 2P1L, 2PON, 2YXJ, 3CVA, 3FDL, 3FDM, 3INQ, 3IO8, 2LP8, 2LPC, 2M03, 2M04, 2ME8, 2ME9, 2MEJ, 2YJ1, 2YQ6, 2YQ7, 3PL7, 3QKD, 3R85, 3SP7, 3SPF, 3WIZ, 3ZK6, 3ZLN, 3ZLO, 3ZLR, 4A1U, 4A1W, 4AQ3, 4BPK, 4C52, 4C5D, 4CIN, 4EHR, 4HNJ, 4IEH, 4PPI, 4QVE, 4QVF, 4QVX, 4TUH, 5AGW, 5AGX, 4Z9V, 5B1Z, 5C3G, 5FMJ, 5FMK, 5VAY, 5VX3, 6BF2, 6DCN, 6DCO, 6F46, 6GL8, 6HJL, 6IJQ, 6O0K, 6O0L, 6O0M, 6O0O, 6O0P, 6QG8, 6QGG, 6QGH, 6QGJ, 6QGK, 6RNU, 6X7I, 6ZHC, 7CA4
OMIM: 600039
PMIDs: 8358789, 9675101, 17974005, 11780052, 15489334, 7644501, 8596636, 9435230, 10772918, 11463391, 12011449, 17046835, 8692274, 9020082, 11206074, 14534311, 15902208, 16368107, 17337444, 17256834
Pfam: PF00452, PF02180

1.A.21.1.2  The mitochondrial apoptosis-inducing channel-forming protein, BAX. The C-terminal helix mediates membrane binding and pore formation (Garg et al. 2012). BAX pores are large enough to allow cytochrome c release and it activates the mitochondrial permeabilty transition pore; both play a role in programmed cell death, but the latter is quantitatively more important (Gómez-Crisóstomo et al. 2013). Bax functions like a holin when expressed in bacteria (Pang et al. 2011). Bax (and likely Bak) dimers assemble into oligomers with an even number of molecules that fully or partially delineate pores of different sizes to permeabilize the mitochondrial outer membrane (MOM) during apoptosis (Cosentino and García-Sáez 2016). The membrane domain of Bax interacts with other members of the Bcl-2 family to form hetero-oligomers (Andreu-Fernández et al. 2017). Uren et al. 2017 reviewed how clusters of dimers and their lipid-mediated interactions provide a molecular explanation for the heterogeneous assemblies of Bak and Bax observed during apoptosis. After BAK/BAX activation and cytochrome c loss, the mitochondrial network breaks down, and large BAK/BAX pores appear in the outer membrane. These macropores allow the inner membrane an outlet through which it herniated, carrying with it mitochondrial matrix components including the mitochondrial genome (McArthur et al. 2018). The core/dimerization domain of Bax and Bak is water exposed with only helices 4 and 5 in membrane contact, whereas the piercing/latch domain is in peripheral membrane contact, with helix 9 being transmembrane (Bleicken et al. 2018). The mechanism of the membrane disruption and pore-formation by the BAX C-terminal TMS has been investigated (Jiang and Zhang 2019). Bax membrane permeabilization results from oligomerization of transmembrane monomers (Annis et al. 2005). Bax localization and apoptotic activity are conformationally controled by Pro168 (Schinzel et al. 2004).
Example: BAX of Homo sapiens (Q07812) [Metazoa]
Substrates: cytochrome c, ferricytochrome c, molecule, macromolecule
Protein: BAX (Q07812) - Apoptosis regulator BAX - Homo sapiens (Human) - 2 TMS - Cytoplasm
Structures: 1F16, 2G5B, 2K7W, 2LR1, 3PK1, 3PL7, 4BD2, 4BD6, 4BD7, 4BD8, 4BDU, 4UF2, 4ZIE, 4ZIF, 4ZIG, 4ZIH, 4ZII, 4S0O, 4S0P, 5W5X, 5W5Z, 5W60, 5W61, 6EB6, 6TRR, 6XY6
OMIM: 600040
PMIDs: 8358790, 7607685, 9920818, 10772918, 11912183, 14702039, 15489334, 7475270, 8521816, 10228148, 11259440, 12732850, 15071501, 19413330, 11106734, 16946732, 9531611
Pfam: PF00452

1.A.21.1.3  The mitochondrial apoptosis-inducing channel-forming protein, BAK. 3-D structures are known (2IMT_A). Functions like a holin when expressed in bacteria (Pang et al. 2011). Formation of the apoptotic pore involves a flexible C-terminal domain (Iyer et al. 2015). Bax (and likely Bak) dimers assemble into oligomers with an even number of molecules that fully or partially delineate pores of different sizes to permeabilize the mitochondrial outer membrane (MOM) during apoptosis (Cosentino and García-Sáez 2016). BAK is a C-tail-anchored mitochondrial outer membrane protein (Setoguchi et al. 2006). BAK plays a role in peroxisomal permeability, similar to mitochondrial outer membrane permeabilization (Hosoi et al. 2017). Uren et al. 2017 reviewed how clusters of dimers and their lipid-mediated interactions provide a molecular explanation for the heterogeneous assemblies of Bak and Bax observed during apoptosis. After BAK/BAX activation and cytochrome c loss, the mitochondrial network breaks down, and large BAK/BAX pores appear in the outer membrane. These macropores allow the inner membrane an outlet through which it herniates, carrying with it mitochondrial matrix components including the mitochondrial genome (McArthur et al. 2018). A high-resolution analysis of the conformational transition of pro-apoptotic Bak at the lipid membrane has been published (Sperl et al. 2021).
Example: BAK of Homo sapiens (Q16611). [Metazoa]
Substrates: cytochrome c, molecule, macromolecule
Protein: BAK1 (Q16611) - Bcl-2 homologous antagonist/killer - Homo sapiens (Human) - 2 TMS - Membrane / Single-pass membrane protein
Structures: 1BXL, 2IMS, 2IMT, 2JBY, 2JCN, 2YV6, 3I1H, 2LP8, 2M5B, 2XPX, 3QBR, 4D2L, 4U2U, 4U2V, 4UF1, 5AJK, 5FMI, 5FMK, 5VWV, 5VWW, 5VWX, 5VWY, 5VWZ, 5VX0, 5VX1, 6UXM, 6UXN, 6UXO, 6UXP, 6UXQ, 6UXR
OMIM: 600516
PMIDs: 7715729, 7715730, 7715731, 14574404, 15489334, 8521816, 9020082, 17157251, 17386268
Pfam: PF00452

1.A.21.1.4  The BH3-only (Mcl-1) protein (mediates apoptosis). (3-d strucure known)
Example: BH3-only of Homo sapiens (B4DG83) [Animals]
Substrates: cytochrome c
Protein: B4DG83 - cDNA FLJ50136, highly similar to Induced myeloid leukemia cell differentiation protein Mcl-1 - Homo sapiens (Human) - 2 TMS
Pfam: PF00452

1.A.21.1.5  Pro-survival Bcl-w protein. Binds the BH3-only protein Bop to inhibit Bop-induced apoptosis (Zhang et al. 2012). The structure is known (PDB# 1MK3).
Example: Bcl-w of Homo sapiens [Animals]
Substrates: cytochrome c
Protein: BCL2L2 (Q92843) - Bcl-2-like protein 2 - Homo sapiens (Human) - 1 TMS - Mitochondrion membrane / Peripheral membrane protein
Structures: 1MK3, 1O0L, 1ZY3, 2Y6W, 4CIM

1.A.21.1.6  Bcl-XL of 289 aas, a C-tail-anchored mitochondrial outer membrane protein (Setoguchi et al. 2006). The BH4 domain of Bcl-XL, but not that of Bcl-2, selectively targets VDAC1 and inhibits apoptosis by decreasing VDAC1-mediated Ca2+ uptake into mitochondria (Monaco et al. 2015). The ER-mitochondrion interface is a critical cell-signaling junction whereby Bcl-xL dynamically interacts with type 3 inositol 1,4,5-trisphosphate receptors (IP3R3) to coordinate mitochondrial Ca2+ transfer and alters cellular metabolism in order to increase the cells' bioenergetic capacity, particularly during periods of stress (Williams et al. 2016).
Example: Bcl-XL of Xenopus laevis (African clawed frog) [Animals]
Substrates: cytochrome c, molecule
Protein: Q2TAP5 - Bcl-XL protein - Xenopus laevis (African clawed frog) - 1 TMS

1.A.21.1.7  Pore-forming Bcl-2-related ovarian killer protein, Bok (BokL, Bcl2L9) of 212 aas and 2 or more predicted TMSs. It is an apoptosis regulator that functions through different apoptotic signaling pathways (Einsele-Scholz et al. 2016, Yakovlev et al. 2004, Jääskeläinen et al. 2010). The transmembrane-domain contributes to the pro-apoptotic function and interactions of Bok with other proteins (Stehle et al. 2018). Bok binds to a largely disordered loop in the coupling domain of type 1 inositol 1,4,5-trisphosphate receptors, and high affinity binding is mediated by multivalent interactions (Szczesniak et al. 2021).
Example: Bok of Homo sapiens
Substrates: molecule
Protein: BOK (Q9UMX3) - Bcl-2-related ovarian killer protein - Homo sapiens (Human) - 2 TMS - Membrane
Structures: 6CKV

1.A.21.1.8  Bcl-2-like death executioner of 172 aas and 2 TMSs, one in the middle of the protein and one at the C-terminus.
Example: Death executioner of Locusta migratoria (migratory locust)
Substrates: molecule
Protein: ATX63062.1 - death executioner - Locusta migratoria - 2 TMS

1.A.21.1.9  Uncharacterized protein of 224 aas and 2 TMSs.
Example: UP of Nematostella vectensis (Starlet sea anemone)
Protein: A7T5K5 - Predicted protein - Nematostella vectensis (Starlet sea anemone) - 2 TMS

1.A.21.1.10  Bcl-2 apoptosis regulator of 239 aas and 2 TMSs. It suppresses apoptosis in a variety of cell systems including factor-dependent lymphohematopoietic and neural cells. It regulates cell death by controlling the mitochondrial membrane permeability and appears to function in a feedback loop system with caspases. It inhibits caspase activity either by preventing the release of cytochrome c from the mitochondria and/or by binding to the apoptosis-activating factor (APAF-1), and it may attenuate inflammation by impairing NLRP1-inflammasome activation, hence CASP1 activation and IL1B release (Bruey et al. 2007). Induction of IFIT1/IFIT3 and inhibition of Bcl-2 orchestrate the treatment of myeloma and leukemia via pyroptosis (He et al. 2024).
Example: Bcl-2 of Homo sapiens
Protein: BCL2 (P10415) - Apoptosis regulator Bcl-2 - Homo sapiens (Human) - 2 TMS - Mitochondrion outer membrane / Single-pass membrane protein
Structures: 1G5M, 1GJH, 1YSW, 2O21, 2O22, 2O2F, 2W3L, 2XA0, 4AQ3, 4IEH, 4LVT, 4LXD, 4MAN, 5AGW, 5AGX, 5FCG, 5JSN, 5VAU, 5VAX, 5VAY, 6GL8, 6IWB, 6O0K, 6O0L, 6O0M, 6O0O, 6O0P, 6QG8, 6QGG, 6QGH, 6QGJ, 6QGK

1.A.21.1.11  Apoptosis regulator BAX-like isoform X2, of 198 aas and 2 or 3 TMSs.
Example: BAX-like protein of Perca flavescens (yellow perch)
Protein: XP_028455685.1 - apoptosis regulator BAX-like isoform X2 - Perca flavescens - 3 TMS

1.A.21.1.12  The Cell Death (CED-9) protein (Siskind et al., 2008)MetazoaCED-9 of Caenorhabditis elegans (P41958)
Protein: ced-9 (P41958) - Apoptosis regulator ced-9 - Caenorhabditis elegans - 2 TMS - Endomembrane system / Peripheral membrane protein
Structures: 1OHU, 1TY4, 2A5Y
PMIDs: 7907274, 9851916, 9024666, 9027313, 9604928, 10688797, 12894216, 15383288
Pfam: PF00452, PF02180

1.A.21.1.13  BCL2-associated X protein, BAX, of 204 aas and 1 C-terminal TMS, possibly with a second internal TMS. The expression of the ccBAX gene is down-regulated by the miR-124 miRNA in silver crucian carp upon cyprinid herpesvirus 2 infection (Yu et al. 2021).
Example: BAX of Carassius gibelio (silver crucian carp)
Protein: QSG71260.1 - BCL2-associated X protein - Carassius gibelio - 2 TMS

1.A.21.2.1  BH3-interacting domain death agonist of 199 aas and 2 or 3 putative TMSs.
Example: BH3-interacting agonist of Tachysurus fulvidraco (yellow catfish)
Substrates: cytochrome c
Protein: XP_027017065.1 - LOW QUALITY PROTEIN: BH3-interacting domain death agonist - Tachysurus fulvidraco

1.A.21.2.2  BH3-interacting domain death agonist-like isoform X3 of 204 aas and 2 or 3 TM
Example: Death agonists of Boleophthalmus pectinirostris (great blue-spotted mudskipper)
Protein: XP_020790974.1 - BH3-interacting domain death agonist-like isoform X3 - Boleophthalmus pectinirostris

1.A.21.2.3  Uncharacterized protein of 207 aas and 2 or 3 TMSs.
Example: UP of Lepisosteus oculatus (spotted gar)
Protein: XP_015208495.1 - PREDICTED: uncharacterized protein LOC107078062 isoform X2 - Lepisosteus oculatus

1.A.21.2.4  BH3-interacting domain death agonist isoform 2, BID, of 195 aas and 2 or 3 TMSs. BCL-2 family proteins display structural homology to channel-forming bacterial toxins, such as colicins, the transmembrane domain of diphtheria toxin, and the N-terminal domain of delta-endotoxin. By analogy, it has been hypothesized the BCL-2 family proteins would unfold and insert into the lipid bilayer upon membrane association. Oh et al. 2005 showed that helices 6-8 maintain an alpha-helical conformation in membranes with a lipid composition resembling mitochondrial outer membrane contact sites. However, unlike colicins and the transmembrane domain of diphtheria toxin, these helices of BID are bound to the lipid bilayer without adopting a transmembrane orientation.
Example: BID of Homo sapiens
Protein: NP_001187.1 - BH3-interacting domain death agonist isoform 2 - Homo sapiens

1.A.21.2.5  BH3-interacting domain death agonist isoform X3 of 241 aas and 2 or 3 TM
Example: Death agonist of Phocoena sinus
Protein: XP_032502729.1 - BH3-interacting domain death agonist isoform X3 - Phocoena sinus